carbosulfan
Anopheles gambiae, Comparative Toxicogenomics Database, MeSH C035038

Interactions in context:
- ACE1 gene mutant form results in decreased susceptibility to carbosulfan (PMID 17915512)
